A pathway in Homo sapiens.

Steps of the pathway:
- Fatty acids -> [Mitochondrial long chain fatty acid beta-oxidation] [mitochondrial matrix]
- [Mitochondrial long chain fatty acid beta-oxidation] [mitochondrial matrix] -> Acetyl-CoA [mitochondrial matrix]
- Acetyl-CoA [mitochondrial matrix] <=> Acetoacetyl-CoA [mitochondrial matrix] (also taking part, side not shown in the drawing: CoASH [mitochondrial matrix]; catalysed by ACAT1 [mitochondrial matrix]; linked disease: Methylacetoacetyl- CoA thiolase deficiency; Rhea 21039)
- Acetyl-CoA [mitochondrial matrix] -> [Tricarboxylic acid cycle] [mitochondrial matrix]
- Acetoacetyl-CoA [mitochondrial matrix] -> Pyruvate metabolism [mitochondrial matrix] (dashed line)
- Acetoacetyl-CoA [mitochondrial matrix] -> Fatty acid metabolism [mitochondrial matrix] (dashed line)
- Acetoacetyl-CoA [mitochondrial matrix] -> [Mevalonate biosynthesis] [mitochondrial matrix] (dashed line)
- Acetoacetyl-CoA [mitochondrial matrix] + Acetyl-CoA [mitochondrial matrix] => 3-hydroxy-3-methylglutaryl-coenzyme A [mitochondrial matrix] + H⁺ [mitochondrial matrix] + Coenzyme A [mitochondrial matrix] (catalysed by HMGCS2 [mitochondrial matrix]; linked disease: 3-Hydroxy-3- methylglutaryl-CoA synthase deficiency; Rhea 10189; [PMID:14769483])
- Acetoacetyl-CoA [mitochondrial matrix] => Acetoacetate [mitochondrial matrix] (catalysed by OXCT1 [mitochondrial matrix]; linked disease: SCOT deficiency; Rhea 25482; [PMID:14769483])
- [Mevalonate biosynthesis] [mitochondrial matrix] -> [Glycosylation] (dashed line)
- 3-hydroxy-3-methylglutaryl-coenzyme A [mitochondrial matrix] <-> [Sterol biosynthesis] [mitochondrial matrix] (dashed line)
- 3-hydroxy-3-methylglutaryl-coenzyme A [mitochondrial matrix] => Acetyl-CoA [mitochondrial matrix] + Acetoacetate [mitochondrial matrix] (catalysed by HMGCL [mitochondrial matrix]; linked disease: 3-Hydroxy-3-methylglutaryl-CoA lyase deficiency; Rhea 24405)
- Acetoacetate [mitochondrial matrix] <=> 3-hydroxybutyric acid [mitochondrial matrix] (also taking part, side not shown in the drawing: NAD+ [mitochondrial matrix], NADH [mitochondrial matrix]; catalysed by BDH1 [mitochondrial matrix]; Rhea 20524)
- Acetoacetate [mitochondrial matrix] + H⁺ [mitochondrial matrix] => Acetone + Carbon dioxide (Rhea 19730)
- Leucine -> [Leucine, isoleucine and valine metabolism]
- [Leucine, isoleucine and valine metabolism] -> 3-hydroxy-3-methylglutaryl-coenzyme A [mitochondrial matrix]
- [Glycolysis] [mitochondrial matrix] -> Acetyl-CoA [mitochondrial matrix] (dashed line)

Gene products (5): HMGCL, ACAT1, OXCT1, BDH1, HMGCS2

Small molecules: Acetoacetyl-CoA, Coenzyme A, 3-hydroxybutyric acid, Acetyl-CoA, Acetoacetate, Acetone, Leucine, CoASH, Fatty acids, NAD+, 3-hydroxy-3-methylglutaryl-coenzyme A, H⁺, NADH, Carbon dioxide

This is the pathway: Disorders in ketone body synthesis
Organism: Homo sapiens. WikiPathways WP5175.
Classified as: 3-hydroxy-3-methylglutaryl-CoA lyase deficiency pathway; disease pathway; native cell; beta-ketothiolase deficiency; classic metabolic pathway; ketone bodies metabolic pathway; citric acid cycle pathway; fatty acid metabolic pathway

Ketone bodies, acetoacetate and (beta)3-hydroxybutyric acid, are produced in times of hunger/starvation. The compounds are water-soluble (and also include the spontaneous breakdown product of acetoacetate, acetone). All ketone bodies are by-products when fatty acids are broken down for energy in the liver and kidneys, and used as energy source for the heart and brain.

Ketogenesis can be impeded by inborn errors of metabolism such as Methylacetoacetyl-CoA thiolase deficiency, 3-hydroxy-3-methylglutaryl-CoA synthase deficiency and 3-hydroxy-3-methylglutaryl-CoA lyase deficiency. 
In this pathway ketogenesis is visualised and linked to the different diseases. Ketogenesis can derive from leucine metabolism and fatty acid beta-oxidation and happens in the mitochondria. The enzymes ACAT1, HMGCS2, HMGCL and BDH1 play an important role during this proces. 
This pathway is based on chapter 23 of the book of Blau et al. (ISBN 3642403360 (978-3642403361)), Figures 23.1 and 23.2.

For the ketolysis pathway see: WP5195

Linked pathways: Sterol biosynthesis; Glycolysis; Glycosylation; Tricarboxylic acid cycle; Mitochondrial long chain fatty acid beta-oxidation; Leucine, isoleucine and valine metabolism; Mevalonate biosynthesis
Diagram labels: Cytosol; Legend; Disease; Metabolite; Protein; Pathway; Conversion; Catalysis; Connection to disease; Mitochondrial matrix; Connection to pathway
Notes on components:
- [Sterol biosynthesis]: [PMID:14769483]
- ACAT1: In the book by Blau et al. referred to as MAT ; [PMID:14769483]
- OXCT1: [PMID:14769483]
- [Glycolysis]: [PMID:14769483]
- Acetoacetyl-CoA: [PMID:14769483]
- 3-hydroxybutyric acid: aka 3HB [PMID:14769483]
- BDH1: In the book by Blau et al. they use the abbriviation 3HBD; [PMID:14769483]
- Acetyl-CoA: [PMID:14769483]
- HMGCS2: [PMID:14769483]
- Acetoacetate: [PMID:14769483]
- 3-hydroxy-3-methylglutaryl-coenzyme A: [PMID:14769483]
- [Mitochondrial long chain fatty acid beta-oxidation]: [PMID:14769483]
References:
- Morris, AMM (2012) Inborn metabolic diseases ISBN: 978-3-642-15720-2. ISBN 978-3-642-15720-2
- Blau, Nenad et al. (2014) Physician's Guide to the Diagnosis, Treatment, and Follow-Up of Inherited Metabolic Diseases 978-3-642-40337-8. DOI 10.1007/978-3-642-40337-8